# ribosome-binding ATPase
KEGG ortholog K06942
Symbol: ychF

[Functional classification]
  KEGG Orthology (KO) > Brite Hierarchies > Protein families: genetic information processing > Ribosome biogenesis
  Ribosome biogenesis > Prokaryotic type > Other maturation factors

[Genes in model organisms]
  Saccharomyces cerevisiae (budding yeast): YGR210C
  Escherichia coli K-12 MG1655: ychF
  Bacillus subtilis subsp. subtilis 168: yyaF
  Schizosaccharomyces pombe (fission yeast): SPOM_SPBC428.15, SPOM_SPACUNK4.13C
  Mycobacterium tuberculosis H37Rv: Rv1112
  Pseudomonas aeruginosa PAO1: PA4673
  Synechocystis sp. PCC 6803: sll0245

[Cross-references]
  COG: COG0012

[References]
  Tomar SK et al. Deciphering the catalytic machinery in a universally conserved ribosome binding ATPase YchF. Biochem Biophys Res Commun 408:459-64 (2011) doi:10.1016/j.bbrc.2011.04.052
